New Vistas in microRNA Regulatory Interactome in Neuropathic Pain
New Vistas in microRNA Regulatory Interactome in Neuropathic Pain. Yash Gada, et al. Front Pharmacol. 2021;12:778014. PMC8914318, F7

Signaling pathways modulated by miRNAs in neuropathic pain: (A) Activation of TLR4 and downstream IRAK/TRAF6 signaling leads to upregulation of NFĸB and ZEB1 leading to neuropathic pain. miR-146a-5p inhibits IRAK1 and TRAF6 which are upstream of NFĸB. Further, miR-32-5p inhibits DUSP5 resulting in suppression of NFkB signaling. miR-128-3p interacts with ZEB1, however, the nature of the interaction remains to be explored; (B) Inducing miR-103 suppresses the expression of subunits Cav1.2-α1, Cav1.2-α2δ1 and Cav1.2-β1 of Cav1.2-comprising L-type calcium channel thus relieving neuropathic pain; (C) Suppression of miR-23a results in upregulation of CXCR4 which mediates neuropathic pain via the TXNIP/NLRP3 inflammasome axis; (D) The p38 MAP Kinase pathway is implicated in neuropathic pain and miR-26a-5p downregulates MKK3/6 upstream of p38, whereas miR-21 inhibits Spry1 leading to RAS inhibition in the MAP Kinase signaling pathway.

Automatic matches of the figure's words to Homo sapiens gene names (unchecked): TLR4, TIRAP, MYD88, IRAK2, IRAK1, DUSP5, IRAK4, TRAF6, TAB1, TAB2, CXCR4, TXNIP, NLRP3, ZEB1, IL10, TRAF2, GRB2, SMAD2, SMAD3, SMAD7, SMAD4
Automatic matches of the figure's words to Mus musculus gene names (unchecked): Tlr4, Tirap, Myd88, Irak2, Irak1, Dusp5, Irak4, Traf6, Tab1, Tab2, Cxcr4, Txnip, Nlrp3, Zeb1, Il10, Traf2, Grb2, Smad2, ras, Smad3, Smad7, Smad4
